calcium uptake protein 3, mitochondrial
KEGG ortholog K23843
Symbol: MICU3

[Functional classification]
  KEGG Orthology (KO) > Brite Hierarchies > Protein families: signaling and cellular processes > Domain-containing proteins not elsewhere classified
  Domain-containing proteins not elsewhere classified > EF-hand domain-containing proteins > Calcium binding proteins

[Genes in model organisms]
  Homo sapiens (human): MICU3
  Mus musculus (house mouse): Micu3
  Drosophila melanogaster (fruit fly): MICU3
  Caenorhabditis elegans (nematode): C56A3.6
  Rattus norvegicus (rat): Micu3
  Danio rerio (zebrafish): micu3b, micu3a

[Cross-references]
  TC: 8.A.44.1

[References]
  Plovanich M et al. MICU2, a paralog of MICU1, resides within the mitochondrial uniporter complex to regulate calcium handling. PLoS One 8:e55785 (2013) doi:10.1371/journal.pone.0055785
